TMEM51-AS1 (Homo sapiens): relations recorded in Comparative Toxicogenomics Database

TMEM51-AS1 is affected by 17beta-estradiol [PMID 23019147]; Aflatoxin B2 alpha [PMID 30157460]; aflatoxin B1 [PMID 27153756]; benzo[a]pyrene [PMID 30157460]; benzo[e]pyrene [PMID 30157460]; dicamba [PMID 34516295]; leflunomide [PMID 28988120]; methapyrilene [PMID 30157460].